Candidate Homo sapiens genes, from OCR of the figure and alias matching: IL15RA, JAK3, STAT3, GRB2

Caption: Interleukin-15 (IL-15) and non-classical MHC class I molecules are induced on tissue cells by cellular stress. IL-15-induced signalling in T cells activates phosphoinositide 3-kinase (PI3K), extracellular signal-regulated kinase (ERK), JUN N-terminal kinase (JNK) and cytosolic phospholipase A2 (cPLA2). Natural killer group 2, member D (NKG2D), which associates with the adaptor molecule DNAX-activation protein 10 (DAP10; containing a PI3K activation motif), additionally activates VAV–growth factor receptor-bound protein 2 (GRB2) and phospholipase Cγ (PLCγ). Both IL-15 and NKG2D can hence co-stimulate T cell receptor (TCR) signalling and enhance TCR-mediated effector functions and cell survival. As a result, IL-15-induced signalling in cytotoxic T lymphocytes (CTLs) substantially reduces the TCR activation threshold, enabling CTLs to recognize low-avidity antigens and acquire the potential for autoreactivity. Furthermore, by functioning as a co-stimulatory molecule for the NKG2D-mediated signalling pathway, IL-15 enables NKG2D to mediate direct cytolysis (that is, lymphokine-activated killer (LAK) activity), independently from signalling through the TCR. In addition, IL-15 activates the Janus kinase (JAK)–signal transducer and activator of transcription (STAT) pathway, leading to the phosphorylation of STAT3 and STAT5 and the formation of STAT dimers that traffic to the nucleus for transcriptional activation. How the JAK–STAT pathway intersects with TCR and NKG2D signalling remains to be determined. Arrows and words in bold highlight pathways and molecules activated by IL-15. γc, common cytokine receptor γ-chain; IL-2/IL-15Rβ, IL-2/IL-15 receptor β-subunit; IL-15Rα, IL-15 receptor α-subunit; NFAT, nuclear factor of activated T cells; NF-κB, nuclear factor-κB; NK, natural killer.
Paper: IL-15 functions as a danger signal to regulate tissue-resident T cells and tissue destruction. Bana Jabri, et al. Nat Rev Immunol. ;15(12):771-783. PMC5079184, Figure 3
Pathway figure: IL-15 functions as a danger signal to regulate tissue-resident T cells and tissue destruction
